Possible Homo sapiens genes, matched automatically to the figure's text: CBX7, APC, EZH2, JARID2, HDAC2, CDH1, BMI1

Caption: CBX7 interacts with proteins in the nucleus, transcriptionally controls the synthesis of related proteins, and regulates different signaling pathways. (A) CBX7 enhances the expression of Wnt antagonist DKK-1 by interacting with other molecules in epigenetics, leading to the blockage of downstream signal transduction of Wnt pathway, and then the expression of C-MYC and Cyclin D are restricted to maintain normal cell proliferation. But CBX7 inhibits the expression of sFRP4, which is also a Wnt antagonist.(B) On the one hand, CBX7 directly inhibits CTGF expression epigenetically; on the other hand, CBX7 antagonizes YAP/TAZ to indirectly restrict CTGF expression, which inhibits cell invasion and migration. (C) CBX7 cooperates with HDAC2 to promote the synthesis of E-cadherin in transcription to maintain cell fixed structure. (D) CBX7 relies on PRC1, and cooperates with PRC2 to epigenetically inhibit the expression of INK4a/ARF, making cell proliferation out of control.
Paper: CBX7 is Dualistic in Cancer Progression Based on its Function and Molecular Interactions. Jun Li, et al. Front Genet. 2021;12:740794. PMC8517511, F2
Pathway figure: CBX7 is Dualistic in Cancer Progression Based on its Function and Molecular Interactions
